Deleted entry
EC 4.2.3.14
Class: Lyases > Carbon-oxygen lyases > Acting on phosphates

Comment
Deleted entry: pinene synthase. Now covered by EC 4.2.3.119, (-)-alpha-pinene synthase, and EC 4.2.3.120, (-)-beta-pinene synthase

History
EC 4.2.3.14 created 2000 as EC 4.1.99.8, transferred 2000 to EC 4.2.3.14, deleted 2012
